References for The Phagocyte (gp91phox) NADPH Oxidase Family (TC 5.B.1)
============================================================

Ahmad, F., Y. Luo, H. Yin, Y. Zhang, and Y. Huang. (2022). Identification and analysis of iron transporters from the fission yeast Schizosaccharomyces pombe. Arch. Microbiol. 204: 152.
Biberstine-Kinkade, K.J., F.R. DeLeo, R.I. Epstein, B.A. LeRoy, W.M. Nauseef, and M.C. Dinauer. (2001). Heme-ligating histidines in flavocytochrome b(558): identification of specific histidines in gp91phox. J. Biol. Chem. 276: 31105-31112.
Cheng, G., Z. Cao, X. Xu, E.G. van Meir, and J.D. Lambeth. (2001). Homologs of gp91phox: cloning and tissue expression of Nox3, Nox4, and Nox5. Gene 269: 131-140.
Connolly, E.L., N.H. Campbell, N. Grotz, C.L. Prichard, and M.L. Guerinot. (2003). Overexpression of the FRO2 ferric chelate reductase confers tolerance to growth on low iron and uncovers posttranscriptional control. Plant Physiol. 133: 1102-1110.
Dancis, A., D.G. Roman, G.J. Anderson, A.G. Hinnebusch, and R.D. Klausner. (1992). Ferric reductase of Saccharomyces cerevisiae: molecular characterization, role in iron uptake, and transcriptional control by iron. Proc. Natl. Acad. Sci. USA 89: 3869-3873.
DeCoursey T.E., V.V. Cherny, D. Morgan, B.Z. Katz, and M. C. Dinauer. (2001). The gp91phox component of NADPH oxidase is not the voltage-gated proton channel in phagocytes, but it helps. J. Biol. Chem. 276: 36063-36066.
DeCoursey T.E., V.V. Cherny, W. Zhou, and L.L. Thomas. (2000). Simultaneous activation of NADPH oxidase-related proton and electron currents in human neutrophils. PNAS. 97: 6885-6889.
DeCoursey, T.E. (2003). Interactions between NADPH oxidase and voltage-gated proton channels: why electron transport depends on proton transport. FEBS Lett. 555: 57-61.
DeCoursey, T.E., D. Morgan, and V.V. Cherny. (2002). The gp91phox component of NADPH oxidase is not a voltage-gated proton channel. J Gen Physiol 120: 773-779.
Desikan, R., K. Last, R. Harrett-Williams, C. Tagliavia, K. Harter, R. Hooley, J.T. Hancock, and S.J. Neill. (2006). Ethylene-induced stomatal closure in Arabidopsis occurs via AtrbohF-mediated hydrogen peroxide synthesis. Plant J. 47: 907-916.
Dinauer, M.C., S.N. Orkin, and R. Brown (1987). The glycoprotein encoded by the X-linked chronic granulomatous disease locus is a component of the neutrophil cytochrome b complex. Nature 327: 717-720.
Einset, J., P. Winge, A.M. Bones, and E.L. Connolly. (2008). The FRO2 ferric reductase is required for glycine betaine''s effect on chilling tolerance in Arabidopsis roots. Physiol Plant 134: 334-341.
Enomoto, Y., H. Hodoshima, H. Shimada, K. Shoji, T. Yoshihara, and F. Goto. (2007). Long-distance signals positively regulate the expression of iron uptake genes in tobacco roots. Planta. 227(1):81-89.
Etcheverry, B., M. Baaden, A. de la Lande, and F. Cailliez. (2025). NOX Transmembrane Electron Transfer Is Governed by a Subtly Balanced, Self-Adjusting Charge Distribution. J Chem Inf Model 65: 8215-8228.
Finegold, A.A., K.P. Shatwell , A.W. Segal, R.D. Klausner and A. Dancis (1996). Intramembrane bis-heme motif for transmembrane electron transport conserved in a yeast iron reductase and the human NADPH oxidase. J. Biol. Chem. 271: 31021-31024.
Fisher, A.B. (2009). Redox signaling across cell membranes. Antioxid Redox Signal 11: 1349-1356.
Gattas, M.V., A. Jaffe, J. Barahona, and G.E. Conner. (2019). Proton channel blockers inhibit Duox activity independent of Hv1 effects. Redox Biol 28: 101346. [Epub: Ahead of Print]
Geiszt, M, and T.L. Leto. (2004). The Nox family of NAD(P)H oxidases: host defense and beyond. J. Biol. Chem. 279: 51715-51718.
Georgatsou, E., L.A. Mavrogiannis, G.S. Fragiadakis, and D. Alexandraki. (1997). The yeast Fre1p/Fre2p cupric reductases facilitate copper uptake and are regulated by the copper-modulated Mac1p activator. J. Biol. Chem. 272: 13786-13792.
Hajjar, C., M.V. Cherrier, G. Dias Mirandela, I. Petit-Hartlein, M.J. Stasia, J.C. Fontecilla-Camps, F. Fieschi, and J. Dupuy. (2017). The NOX Family of Proteins Is Also Present in Bacteria. MBio 8:.
Han, O., V.P. Miller, and H.W. Liu. (1990). Mechanistic studies of the biosynthesis of 3,6-dideoxyhexoses in Yersinia pseudotuberculosis. Purification and characterization of CDP-6-deoxy-delta 3,4-glucoseen reductase based on its NADH:dichlorophenolindolphenol oxidoreductase activity. J. Biol. Chem. 265: 8033-8041.
Hassett, R. and D.J. Kosman. (1995). Evidence for Cu(II) reduction as a component of copper uptake by Saccharomyces cerevisiae. J. Biol. Chem. 270: 128-134.
Henderson, L.M. (1998). Role of histidines identified by mutagenesis in the NADPH oxidase-associated H+ channel. J. Biol. Chem. 273: 33216-33223.
Henderson, L.M., S. Thomas, G. Banting, and J.B. Chappell (1997). The arachidonate-activatable, NADPH oxidase-associated H+ channel is contained within the multi-membrane-spanning N-terminal region of gp91-phox. Biochem. J. 325: 701-705.
Hovind, L.J., M.R. Skerritt, and D.L. Campbell. (2011). K(V)4.3 N-terminal deletion mutant Δ2-39: effects on inactivation and recovery characteristics in both the absence and presence of KChIP2b. Channels (Austin) 5: 43-55.
Huang, X., H. Li, N. Shenkar, and A. Zhan. (2023). Multidimensional plasticity jointly contributes to rapid acclimation to environmental challenges during biological invasions. RNA. [Epub: Ahead of Print]
Jerng, H.H. and P.J. Pfaffinger. (2014). Modulatory mechanisms and multiple functions of somatodendritic A-type K (+) channel auxiliary subunits. Front Cell Neurosci 8: 82.
Kimball R.A., M.H. Saier. (2002).Voltage-gated H+ channels associated with human phagocyte superoxide-generating NADPH oxidases: sequence comparisons, structural predictions, and phylogenetic analyses. Mol. Membr. Biol. 19:137-47.
Kiyohara, T., K. Miyano, S. Kamakura, J. Hayase, K. Chishiki, A. Kohda, and H. Sumimoto. (2018). Differential cell surface recruitment of the superoxide-producing NADPH oxidases Nox1, Nox2 and Nox5: The role of the small GTPase Sar1. Genes Cells 23: 480-493.
Kwak, J.M., I.C. Mori, Z.M. Pei, N. Leonhardt, M.A. Torres, J.L. Dangl, R.E. Bloom, S. Bodde, J.D. Jones, and J.I. Schroeder. (2003). NADPH oxidase AtrbohD and AtrbohF genes function in ROS-dependent ABA signaling in Arabidopsis. EMBO. J. 22: 2623-2633.
Lambeth J.D., G. Cheng, R.S. Arnold and W.A. Edens (2000). Novel homologs of gp91phox. Trends Biochem. Sci. 25: 459-461.
Lesuisse, E., M. Casteras-Simon, and P. Labbe. (1996). Evidence for the Saccharomyces cerevisiae ferrireductase system being a multicomponent electron transport chain. J. Biol. Chem. 271: 13578-13583.
Lin, H., W. Du, Y. Yang, K.S. Schumaker, and Y. Guo. (2014). A calcium-independent activation of the Arabidopsis SOS2-like protein kinase24 by its interacting SOS3-like calcium binding protein1. Plant Physiol. 164: 2197-2206.
Liu, Y., S. Liang, D. Shi, Y. Zhang, C. Bai, and R.D. Ye. (2023). A predicted structure of NADPH Oxidase 1 identifies key components of ROS generation and strategies for inhibition. PLoS One 18: e0285206.
Morgan D., V.V. Cherny, A.F. Finnegan, J. Bollinger, M.H. Gelb, and T.E. DeCoursey. (2007). Sustained activation of proton channels and NADPH oxidase in human eosinophils and murine granulocytes requires PKC but not cPLA2α activity. J. Physiol 579.2: 327-344.
Morgan, D., V.V. Cherny, M.O. Price, M.C. Dinauer, and T.E. DeCoursey. (2002). Absence of proton channels in COS-7 cells expressing functional NADPH oxidase components. J Gen Physiol 119: 571-580.
O''Neill, S., M. Mathis, L. Kovacic, S. Zhang, J. Reinhardt, D. Scholz, U. Schopfer, R. Bouhelal, and U.G. Knaus. (2018). Quantitative interaction analysis permits molecular insights into functional NOX4 NADPH oxidase heterodimer assembly. J. Biol. Chem. [Epub: Ahead of Print]
Okochi, Y., M. Sasaki, H. Iwasaki, and Y. Okamura. (2009). Voltage-gated proton channel is expressed on phagosomes. Biochem. Biophys. Res. Commun. 382: 274-279.
Paffenholz, R., R.A. Bergstrom, F. Pasutto, P. Wabnitz, R.J. Munroe, W. Jagla, U. Heinzmann, A. Marquardt, A. Bareiss, J. Laufs, A. Russ, G. Stumm, J.C. Schimenti, and D.E. Bergstrom. (2004). Vestibular defects in head-tilt mice result from mutations in Nox3, encoding an NADPH oxidase. Genes Dev. 18: 486-491.
Peracino, B., V. Monica, L. Primo, E. Bracco, and S. Bozzaro. (2022). Iron metabolism in the social amoeba Dictyostelium discoideum: A role for ferric chelate reductases. Eur J. Cell Biol. 101: 151230. [Epub: Ahead of Print]
Picciocchi, A., F. Debeurme, S. Beaumel, M.C. Dagher, D. Grunwald, A.J. Jesaitis, and M.J. Stasia. (2011). Role of putative second transmembrane region of Nox2 protein in the structural stability and electron transfer of the phagocytic NADPH oxidase. J. Biol. Chem. 286: 28357-28369.
Rees, E.M. and D.J. Thiele. (2007). Identification of a vacuole-associated metalloreductase and its role in Ctr2-mediated intracellular copper mobilization. J. Biol. Chem. 282: 21629-21638.
Rehman, L., X. Su, X. Li, X. Qi, H. Guo, and H. Cheng. (2017). FreB is involved in the ferric metabolism and multiple pathogenicity-related traits of Verticillium dahliae. Curr. Genet. [Epub: Ahead of Print]
Robinson, N.J., C.M. Procter, E.L. Connolly, and M.L. Guerinot. (1999). A ferric-chelate reductase for iron uptake from soils. Nature 397: 694-697.
Rousset, F., L. Zhang, B. Lardy, F. Morel, and M.V.C. Nguyen. (2019). Transmembrane Nox4 topology revealed by topological determination by Ubiquitin Fusion Assay, a novel method to uncover membrane protein topology. Biochem. Biophys. Res. Commun. [Epub: Ahead of Print]
Shatwell, K.P., A. Dancis, A.R. Cross, R.D. Klausner and A.W. Segal (1996). The FRE1 ferric reductase of Saccharomyces cerevisiae is a cytochrome b similar to that of NADPH oxidase. J. Biol. Chem. 271: 14240-14244.
Shi, X., C. Stoj, A. Romeo, D.J. Kosman, and Z. Zhu. (2003). Fre1p Cu2+ reduction and Fet3p Cu1+ oxidation modulate copper toxicity in Saccharomyces cerevisiae. J. Biol. Chem. 278: 50309-50315.
Shikata, T., F. Takahashi, H. Nishide, S. Shigenobu, Y. Kamei, S. Sakamoto, K. Yuasa, Y. Nishiyama, Y. Yamasaki, and I. Uchiyama. (2019). RNA-Seq Analysis Reveals Genes Related to Photoreception, Nutrient Uptake, and Toxicity in a Noxious Red-Tide Raphidophyte. Front Microbiol 10: 1764.
Song, C.J., I. Steinebrunner, X. Wang, S.C. Stout, and S.J. Roux. (2006). Extracellular ATP induces the accumulation of superoxide via NADPH oxidases in Arabidopsis. Plant Physiol. 140: 1222-1232.
Thomsen, M.B., C. Wang, N. Ozgen, H.G. Wang, M.R. Rosen, and G.S. Pitt. (2009). Accessory subunit KChIP2 modulates the cardiac L-type calcium current. Circ Res 104: 1382-1389.
Torres, M.A., H. Onouchi, S. Hamada, C. Machida, K.E. Hammond-Kosack, J.D. Jones (1998). Six Arabidopsis thaliana homologues of the human respiratory burst oxidase (gp91phox). Plant J. 14: 365-370.
Touyz, R.M., A. Anagnostopoulou, F. Rios, A.C. Montezano, and L.L. Camargo. (2019). NOX5: Molecular biology and pathophysiology. Exp Physiol 104: 605-616.
Wang, H.G., X.P. He, Q. Li, R.D. Madison, S.D. Moore, J.O. McNamara, and G.S. Pitt. (2013). The auxiliary subunit KChIP2 is an essential regulator of homeostatic excitability. J. Biol. Chem. 288: 13258-13268.
Wu, H., L. Li, J. Du, Y. Yuan, X. Cheng, and H.Q. Ling. (2005). Molecular and biochemical characterization of the Fe(III) chelate reductase gene family in Arabidopsis thaliana. Plant Cell Physiol. 46: 1505-1514.
Yu, H., Z. Peng, Y. Zhan, J. Wang, Y. Yan, M. Chen, W. Lu, S. Ping, W. Zhang, Z. Zhao, S. Li, M. Takeo, and M. Lin. (2011). Novel regulator MphX represses activation of phenol hydroxylase genes caused by a XylR/DmpR-type regulator MphR in Acinetobacter calcoaceticus. PLoS One 6: e17350.
Yun, C.W., M. Bauler, R.E. Moore, P.E. Klebba, and C.C. Philpott. (2001). The role of the FRE family of plasma membrane reductases in the uptake of siderophore-iron in Saccharomyces cerevisiae. J. Biol. Chem. 276: 10218-10223.